Organism: Homo sapiens

Steps in order:

1. PI3K binds CD28
Inputs: phospho CD28:B7-1/B7-2 [plasma membrane] + Class 1A PI3Ks [cytosol]
Outputs: CD28:PI3K [plasma membrane]
The phosphorylated YMNM motif in CD28 interacts with the Src homology 2 (SH2) domain of the p85 regulatory subunit of PI3K, leading to the activation of the p110 catalytic subunit. P110alpha and p110beta are broadly expressed in most cell types, whereas p110γgamma and p110delta expression is more limited to cells of the immune system. This activation allows PI3K to generate 3′-phosphoinositides, such as PIP3, which serve as docking sites for various signaling proteins containing pleckstrin homology (PH) domains (pages et al. 1994, Appleman et al. 2002, Vanhaesebroeck et al. 2010).
Where:
  phospho CD28:B7-1/B7-2 = complex of Phospho CD28 homodimer, B7-1 homodimer/ B7-2, 2 FYN,LCK
  Phospho CD28 homodimer = complex of 2 p-Y191-CD28
  p-Y191-CD28: with O4'-phospho-L-tyrosine at 191
  B7-1 homodimer/ B7-2 = any of CD80 dimer, CD86
  CD80 dimer = complex of 2 CD80
  FYN,LCK = any of Fyn, LCK
  Class 1A PI3Ks = any of PI3K gamma, PI3K delta, PI3K alpha, PI3K beta
  PI3K gamma = complex of PIK3CG, PI3-kinase gamma, regulatory subunit
  PI3-kinase gamma, regulatory subunit = any of PIK3R5, PIK3R6
  PI3K delta = complex of PI3K-regulatory subunits, PIK3CD
  PI3K-regulatory subunits = any of PIK3R1, PIK3R2, PIK3R3
  PI3K alpha = complex of PIK3CA, PI3K-regulatory subunits
  PI3K beta = complex of PI3K-regulatory subunits, PIK3CB
  CD28:PI3K = complex of phospho CD28:B7-1/B7-2, Class 1A PI3Ks
PMID: 8621607, 12670391, 11884439, 8183372, 20379207
Follows, from another pathway: Phosphorylation of CD28
Leads to: step 2

2. CD28 bound PI3K phosphorylates PIP2 to PIP3
Inputs: PIP2 [plasma membrane] + ATP [cytosol]
Outputs: PIP3 [plasma membrane] + ADP [cytosol]
Catalysed by: CD28:PI3K [plasma membrane], 1-phosphatidylinositol-4,5-bisphosphate 3-kinase activity (active unit: PIK3CD) (EC 2.7.1.153)
Upon binding to CD28, the PI3K enzyme catalyzes the phosphorylation of phosphatidylinositol 4,5-bisphosphate (PIP2) to generate phosphatidylinositol 3,4,5-trisphosphate (PIP3). This conversion of PIP2 to PIP3 is significant as PIP3 acts as a docking site on the plasma membrane for several downstream signaling molecules, including 3-phosphoinositide-dependent kinase-1 (PDK1) and protein kinase B (PKB or Akt), which are essential for T cell proliferation, survival, and activation (Pages et al. 1994, Appleman et al. 2002).
Where:
  PIP2 = 1-phosphatidyl-1D-myo-inositol 4,5-bisphosphate(5-)
  PIP3 = 1-phosphatidyl-1D-myo-inositol 3,4,5-trisphosphate(7-)
PMID: 12660731, 11884439, 8183372
Leads to: step 3, step 5
Leads on, in another pathway, to: Translocation of Vav1 to CD28; PIP3 recruits PDK1 and AKT to the membrane; Translocation of PDK1 to Plasma membrane

3. PIP3 recruits AKT to the membrane
Inputs: PIP3 [plasma membrane] + AKT [cytosol]
Outputs: AKT:PIP3 [plasma membrane]
PIP3 generated by PI3K recruits AKT (also known as protein kinase B) to the membrane, through its PH (pleckstrin-homology) domains. The binding of PIP3 to the PH domain of AKT is the rate-limiting step in AKT activation (Scheid et al. 2002). In mammals there are three AKT isoforms (AKT1-3) encoded by three separate genes. The three isoforms share a high degree of amino acid identity and have indistinguishable substrate specificity in vitro. However, isoform-preferred substrates in vivo cannot be ruled out. The relative expression of the three isoforms differs in different mammalian tissues: AKT1 is the predominant isoform in the majority of tissues, AKT2 is the predominant isoform in insulin-responsive tissues, and AKT3 is the predominant isoform in brain and testes. All 3 isoforms are expressed in human and mouse platelets (Yin et al. 2008; O'Brien et al. 2008). Note: all data in the pathway refer to AKT1, which is the most studied.
Where:
  AKT = any of AKT1, AKT3, AKT2
  AKT:PIP3 = complex of PIP3, AKT
PMID: 12167717, 17914025
Follows, from another pathway: PI3K alpha, beta, gamma convert PIP2 to PIP3; PI3K bound to TRAT1 phosphorylates PIP2 to PIP3; BCAP Signalosome phosphorylates PI(4,5)P2 forming PI(3,4,5)P3; CD19 Signalosome phosphorylates PI(4,5)P2 forming PI(3,4,5)P3; PI3K produces PIP3 and other phosphatidyl inositides; G beta:gamma activated PI3Kgamma converts PIP2 to PIP3; PI3K phosphorylates PIP2 to PIP3
Leads to: step 4

4. mTORC2 phosphorylates AKT at S473
Inputs: AKT:PIP3 [plasma membrane] + ATP [cytosol]
Outputs: ADP [cytosol] + p-S-AKT:PIP3 [plasma membrane]
Catalysed by: mTORC2:PIP3 [plasma membrane], protein serine/threonine kinase activity (active unit: mTOR) (EC 2.7.11.-)
Inhibitors (-): AKT:PIP3:THEM4/TRIB3 [plasma membrane] (active unit: THEM4/TRIB3)
Under conditions of growth and mitogen stimulation S473 phosphorylation of AKT is carried out by mTOR (mammalian Target of Rapamycin). This kinase is found in two structurally and functionally distinct protein complexes, named TOR complex 1 (TORC1) and TOR complex 2 (TORC2). It is TORC2 complex, which is composed of mTOR, RICTOR, SIN1 (also named MAPKAP1) and LST8, that phosphorylates AKT at S473 (Sarbassov et al., 2005). This complex also regulates actin cytoskeletal reorganization (Jacinto et al., 2004; Sarbassov et al., 2004). TORC1, on the other hand, is a major regulator of ribosomal biogenesis and protein synthesis (Hay and Sonenberg, 2004). TORC1 regulates these processes largely by the phosphorylation/inactivation of the repressors of mRNA translation 4E binding proteins (4E BPs) and by the phosphorylation/activation of ribosomal S6 kinase (S6K1). TORC1 is also the principal regulator of autophagy. In other physiological conditions, other kinases may be responsible for AKT S473 phosphorylation.
Phosphorylation of AKT on S473 by TORC2 complex is a prerequisite for AKT phosphorylation on T308 by PDPK1 (Scheid et al. 2002, Sarabassov et al. 2005).
Where:
  p-S-AKT:PIP3 = complex of PIP3, p-S-AKT
  p-S-AKT = any of p-S473-AKT1, p-S474-AKT2, p-S472-AKT3
  p-S473-AKT1: with O-phospho-L-serine at 473
  p-S474-AKT2: with O-phospho-L-serine at 474
  p-S472-AKT3: with O-phospho-L-serine at 472
  mTORC2:PIP3 = complex of RICTOR, PRR5, MAPKAP1:PIP3, mTOR, mLst8
  MAPKAP1:PIP3 = complex of MAPKAP1, PIP3
  AKT:PIP3:THEM4/TRIB3 = complex of AKT:PIP3, THEM4/TRIB3
  THEM4/TRIB3 = any of THEM4, TRIB3
PMID: 15314020, 15268862, 15467718, 19303758, 12167717, 15718470
Leads to: step 6

5. PIP3 recruits PDPK1 to the membrane
Inputs: PIP3 [plasma membrane] + PDPK1 [cytosol]
Outputs: PDK1:PIP3 [plasma membrane]
PIP3 generated by PI3K recruits phosphatidylinositide-dependent protein kinase 1 (PDPK1 i.e. PDK1) to the membrane, through its PH (pleckstrin-homology) domain. PDPK1 binds PIP3 with high affinity, and also shows low affinity for PIP2 (Currie et al. 1999).
Where:
  PDK1:PIP3 = complex of PIP3, PDPK1
PMID: 9895304
Follows, from another pathway: PI3K alpha, beta, gamma convert PIP2 to PIP3; PI3K bound to TRAT1 phosphorylates PIP2 to PIP3; BCAP Signalosome phosphorylates PI(4,5)P2 forming PI(3,4,5)P3; CD19 Signalosome phosphorylates PI(4,5)P2 forming PI(3,4,5)P3; PI3K produces PIP3 and other phosphatidyl inositides; VEGFA dimer:p-6Y-VEGFR2 dimer:PI3K phosphorylates PIP2 to PIP3; G beta:gamma activated PI3Kgamma converts PIP2 to PIP3; PI3K phosphorylates PIP2 to PIP3
Leads to: step 6
Leads on, in another pathway, to: PDPK1 binds PRKCZ

6. AKT binds PDPK1
Inputs: PDK1:PIP3 + p-S-AKT:PIP3
Outputs: p-S-AKT:PDPK1:PIP3
Location: plasma membrane
Once phosphorylated on serine residue S473, AKT bound to PIP3 forms a complex with PIP3-bound PDPK1 i.e. PDK1 (Scheid et al. 2002, Sarabassov et al. 2005)
Where:
  p-S-AKT:PDPK1:PIP3 = complex of PDK1:PIP3, p-S-AKT:PIP3
PMID: 12167717, 15718470
Leads to: step 7

7. PDPK1 phosphorylates AKT at T308
Inputs: p-S-AKT:PDPK1:PIP3 [plasma membrane] + ATP [cytosol]
Outputs: PDK1:PIP3 [plasma membrane] + ADP [cytosol] + Active AKT [cytosol]
Catalysed by: p-S-AKT:PDPK1:PIP3 [plasma membrane], protein serine/threonine kinase activity (active unit: PDPK1) (EC 2.7.11.-)
Inhibitors (-): N:M:PDPK1 [plasma membrane] (active unit: M(1-221))
Once AKT is localized at the plasma membrane, it is phosphorylated at two critical residues for its full activation. These residues are a threonine (T308 in AKT1) in the activation loop within the catalytic domain, and a serine (S473 in AKT1), in a hydrophobic motif (HM) within the carboxy terminal, non-catalytic region. PDPK1 (PDK1) is the activation loop kinase; this kinase can also directly phosphorylate p70S6K. The HM kinase, previously termed PDK2, has been identified as the mammalian TOR (Target Of Rapamycin; Sarbassov et al., 2005) but several other kinases are also able to phosphorylate AKT at S473. Phosphorylation of AKT at S473 by TORC2 complex is a prerequisite for PDPK1-mediated phosphorylation of AKT threonine T308 (Scheid et al. 2002, Sarabassov et al. 2005).
Where:
  Active AKT = any of p-T308,S473-AKT1, p-T309,S474-AKT2, p-T305,S472-AKT3
  p-T308,S473-AKT1: with O-phospho-L-threonine at 308, O-phospho-L-serine at 473
  p-T309,S474-AKT2: with O-phospho-L-threonine at 309, O-phospho-L-serine at 474
  p-T305,S472-AKT3: with O-phospho-L-threonine at 305, O-phospho-L-serine at 472
  N:M:PDPK1 = complex of N dimer, M(1-221), PDPK1
  N dimer = complex of 2 SUMO1-K62-ADPr-p-11S,2T-metR95,177-N {sumoylated lysine at 61, adenosine diphosphoribosyl (ADP-ribosyl) modified residue, O-phospho-L-serine at 188, O-phospho-L-serine at 206, O-phospho-L-serine at 176, O-phospho-L-serine at 180, O-phospho-L-serine at 184, O-phospho-L-serine at 194, O-phospho-L-threonine at 198, O-phospho-L-serine at 202, O-phospho-L-serine at 201, O-phospho-L-threonine at 205, O-phospho-L-serine at 23, O-phospho-L-serine at 79, O-phospho-L-serine at 183, omega-N-methyl-L-arginine at 95, omega-N-methyl-L-arginine at 177}
PMID: 7637810, 12167717, 34513728, 9736715, 15718470
Leads to: step 8
Leads on, in another pathway, to: AKT phosphorylates BAD; Phosphorylation of complexed TSC2 by PKB; Activated AKT phosphorylates AKT1S1 (PRAS40); AKT1 binds eNOS complex via HSP90; AKT phosphorylates caspase-9; AKT phosphorylates MKRN1; AKT phosphorylates MDM2; AKT phosphorylates GSK3; AKT phosphorylates PHF20; AKT phosphorylates AKT1S1 (PRAS40); AKT phosphorylates p21Cip1 and p27Kip1; Phosphorylation of TSC2 by AKT (PKB); Phosphorylation of USP8 by P-AKT; Active AKT phosphorylates DENND1A and DENND1B in response to insulin signaling; AKT phosphorylates TSC2, inhibiting it; AKT phosphorylates KAT6A; AKT phosphorylates IKKalpha; AKT translocates to the nucleus; AKT1 phosphorylates NOTCH4

8. AKT interacts and phosphorylates Cot
Inputs: MAP3K8 + ATP
Outputs: ADP + p-S400-MAP3K8
Location: cytosol
Catalysed by: Active AKT, protein serine/threonine kinase activity (active unit: Active AKT) (EC 2.7.11.-)
Cot/Tpl 2 is a serine/threonine kinase of the mitogen activated protein kinase kinase kinase (MAP3K) family. Cot is observed as one of the downstream effectors of Akt. Based on in-vitro kinase assays and following overexpression in cell lines its been showed that AKT can phosphorylate Cot under non-physiological conditions. Akt and Cot physically interact through the amino terminus of Cot, and this interaction results in the phosphorylation of Cot on serine 400. Cot was shown to activate the IkB kinase (IKK) complex, possibly acting through NF kB inducing kinase (NIK).
Where:
  p-S400-MAP3K8: with O-phospho-L-serine at 400
PMID: 12138205
Leads to: step 9

9. p-S400-Cot phosphorylates NIK
Inputs: MAP3K14 + ATP
Outputs: ADP + p-MAP3K14
Location: cytosol
Catalysed by: p-S400-MAP3K8, MAP kinase kinase kinase activity (active unit: MAP3K8) (EC 2.7.11.25)
COT (MAP3K8) phosphorylates NIK (NF-κB-inducing kinase), a key step in activating the non-canonical NF-κB signaling pathway. This phosphorylation enhances NIK's role in activating the IKKα complex, leading to the processing of NF-κB2 (p100) into its active form, p52 (Wittwer and Schmitz 2008).
Where:
  p-MAP3K14: with phosphorylated residue
PMID: 18439422

Genes (27): AKT1, AKT2, AKT3, CD28, CD80, CD86, FYN, LCK, MAP3K14, MAP3K8, MAPKAP1, MLST8, MTOR, PDPK1, PIK3CA, PIK3CB, PIK3CD, PIK3CG, PIK3R1, PIK3R2, PIK3R3, PIK3R5, PIK3R6, PRR5, RICTOR, THEM4, TRIB3
Severe acute respiratory syndrome coronavirus 2 genes: M, N

Name of the pathway: CD28 dependent PI3K/Akt signaling
Reactome R-HSA-389357

Parent pathway: CD28 co-stimulation

CD28-mediated PI3K signaling plays a crucial role in augmenting T cell activation and survival. Phosphoinositide 3-kinases (PI3Ks) are lipid kinases that can be activated downstream of various receptors, including the T-cell receptor (TCR), co-stimulatory receptors like CD28, and cytokine or chemokine receptors. The role of PI3K signaling differs depending on the upstream receptor involved. CD28, specifically, contains a YMNM consensus motif in its cytoplasmic tail, which serves as a binding site for the p85 regulatory subunit of PI3K.
When CD28 is engaged, it promotes the recruitment of PI3K, complementing PI3K activation downstream of the TCR. This recruitment triggers the conversion of phosphatidylinositol (4,5)-bisphosphate (PIP2) to phosphatidylinositol (3,4,5)-trisphosphate (PIP3) at the plasma membrane, which serves as a docking site for multiple signaling proteins. Among these, the guanine nucleotide exchange factor VAV and the serine/threonine kinase AKT (also known as protein kinase B, PKB) are key mediators of CD28-induced costimulatory signals. PI3K activation through CD28 promotes cytokine transcription (e.g., IL-2), T cell survival via anti-apoptotic pathways, cell cycle progression, and metabolic changes necessary for T cell growth (Riha and Rudd. 2010, Miller et al. 2009, Han et al. 2012).
PMID: 12670391, 15046602